A KEGG ortholog group

This ortholog is tellurite resistance protein TerC.
KEGG ortholog K05794
Symbol: terC

## Genes in model organisms
Pseudomonas aeruginosa PAO1: PA2549
